Regulon: QorR regulon
Organism: Corynebacterium glutamicum ATCC 13032
Source: RegPrecise 3
Regulator type: Transcription factor
Regulation mode: repressor
Size: 2 genes in 2 operons
Method: comparative genomics reconstruction; positions are relative to the first gene's start codon
Biological process: Energy metabolism
Regulator family: HxlR
Regulator locus tag: cg1552
Regulog: QorR - Corynebacteriaceae

Regulated operons:
Operon qorR
  Site: GCACTATCAAAAAGTAAGTGC at -62 (score 6.2)
  qorR (cg1552): Redox-sensing transcriptional regulator QorR, HxlR family
Operon qorB
  Site: GCACTTACTTTTTGATAGTGC at -65 (score 6.2)
  qorB (cg1553): Quinone oxidoreductase 2, NAD(P)H dependent (EC 1.6.5.2)
